Reaction: CTP + D-Fructose 6-phosphate <-> CDP + D-Fructose 1,6-bisphosphate (SABIO-RK)

Escherichia coli: 6-phosphofructokinase (EC 2.7.1.11).
  - CTP + D-Fructose 6-phosphate => D-Fructose 1,6-bisphosphate + CDP; pH 8.5, 30 °C; Km(D-Fructose 6-phosphate) 0.00015 M, concentration(unknown compound) 0.0035 mg/ml, Km(CTP) 0.001 M, concentration(CTP) 0 to 0.001 M, concentration(D-Fructose 6-phosphate) 0 to 0.002 M
Escherichia coli: 6-phosphofructokinase (EC 2.7.1.11). Source: Identification of residues of Escherichia coli phosphofructokinase that contribute to nucleotide binding and specificity (PMID 10194349).
  - D-Fructose 6-phosphate + CTP => D-Fructose 1,6-bisphosphate + CDP; rate law Michaelis-Menten; recombinant; pH 7.2, 30 °C; Km(CTP) 0.011 M, concentration(D-Fructose 6-phosphate) 0.001 M
  - CTP + D-Fructose 6-phosphate => D-Fructose 1,6-bisphosphate + CDP; Km(CTP) 0.013 M, concentration(D-Fructose 6-phosphate) 0.001 M
  - CTP + D-Fructose 6-phosphate => CDP + D-Fructose 1,6-bisphosphate; Km(CTP) 0.0072 M, concentration(D-Fructose 6-phosphate) 0.001 M
  - CTP + D-Fructose 6-phosphate => D-Fructose 1,6-bisphosphate + CDP; concentration(D-Fructose 6-phosphate) 0.001 M, Km(CTP) 0.0088 M
  - CTP + D-Fructose 6-phosphate => D-Fructose 1,6-bisphosphate + CDP; concentration(D-Fructose 6-phosphate) 0.001 M, Km(CTP) 0.0089 M
  - D-Fructose 6-phosphate + CTP => D-Fructose 1,6-bisphosphate + CDP; concentration(D-Fructose 6-phosphate) 0.001 M, Km(CTP) 0.0036 M
  - D-Fructose 6-phosphate + CTP => CDP + D-Fructose 1,6-bisphosphate; Km(CTP) 0.066 M, concentration(D-Fructose 6-phosphate) 0.001 M
  - D-Fructose 6-phosphate + CTP => D-Fructose 1,6-bisphosphate + CDP; concentration(D-Fructose 6-phosphate) 0.001 M, Km(CTP) 0.00143 M
  - D-Fructose 6-phosphate + CTP => D-Fructose 1,6-bisphosphate + CDP; concentration(D-Fructose 6-phosphate) 0.001 M, Km(CTP) 0.06 M
  - CTP + D-Fructose 6-phosphate => CDP + D-Fructose 1,6-bisphosphate; Km(CTP) 0.0099 M, concentration(D-Fructose 6-phosphate) 0.001 M
  - D-Fructose 6-phosphate + CTP => CDP + D-Fructose 1,6-bisphosphate; concentration(D-Fructose 6-phosphate) 0.001 M, Km(CTP) 0.0125 M
  - D-Fructose 6-phosphate + CTP => D-Fructose 1,6-bisphosphate + CDP; concentration(D-Fructose 6-phosphate) 0.001 M, Km(CTP) 0.034 M
  - CTP + D-Fructose 6-phosphate => D-Fructose 1,6-bisphosphate + CDP; concentration(D-Fructose 6-phosphate) 0.001 M, Km(CTP) 0.00164 M
  - D-Fructose 6-phosphate + CTP => D-Fructose 1,6-bisphosphate + CDP; concentration(D-Fructose 6-phosphate) 0.001 M, Km(CTP) 0.05 M
  - D-Fructose 6-phosphate + CTP => CDP + D-Fructose 1,6-bisphosphate; concentration(D-Fructose 6-phosphate) 0.001 M, Km(CTP) 0.0022 M
  - CTP + D-Fructose 6-phosphate => D-Fructose 1,6-bisphosphate + CDP; Km(CTP) 0.0165 M, concentration(D-Fructose 6-phosphate) 0.001 M
Escherichia coli: 6-phosphofructokinase (EC 2.7.1.11), pfkB (P06999). Source: Further kinetic characterization of the non-allosteric phosphofructokinase from Escherichia coli K-12 (PMID 6448638).
  - D-Fructose 6-phosphate + CTP => CDP + D-Fructose 1,6-bisphosphate; cofactor Mg2+; pH 8.4, 25 °C; concentration(unknown compound) 0.001 mg/ml, concentration(Mg2+) 0.02 M, concentration(CTP) 0.002 M, concentration(D-Fructose 6-phosphate) 0.0003 M, Km(D-Fructose 6-phosphate) 3.9e-05 M
  - CTP + D-Fructose 6-phosphate => D-Fructose 1,6-bisphosphate + CDP; cofactor Mg2+; pH 8.4, 25 °C; concentration(D-Fructose 6-phosphate) 0.0003 M, concentration(CTP) 0.0002 M, concentration(unknown compound) 0.001 mg/ml, concentration(Mg2+) 0.002 M, Km(D-Fructose 6-phosphate) 4.1e-05 M
  - CTP + D-Fructose 6-phosphate => D-Fructose 1,6-bisphosphate + CDP; cofactor Mn2+; pH 8.4, 25 °C; concentration(D-Fructose 6-phosphate) 0.001 M, concentration(Mn2+) 0.004 M, Km(CTP) 0.00022 M, concentration(unknown compound) 0.001 mg/ml
Geobacillus stearothermophilus: 6-phosphofructokinase (EC 2.7.1.11), pfkA (P00512). Source: Kinetic characteristics of phosphofructokinase from Bacillus stearothermophilus: MgATP nonallosterically inhibits the enzyme (PMID 8136379).
  - CTP + D-Fructose 6-phosphate => D-Fructose 1,6-bisphosphate + CDP; rate law Michaelis-Menten; recombinant; pH 8.2, 30 °C; concentration(CTP) 0.013 M, concentration(D-Fructose 6-phosphate) 5e-05 to 0.001 M, kcat 109.8 s^-1, Km(D-Fructose 6-phosphate) 0.000146 ± 1.9e-05 M
  - CTP + D-Fructose 6-phosphate => CDP + D-Fructose 1,6-bisphosphate; rate law Michaelis-Menten; recombinant; pH 8.2, 30 °C; kcat 109.8 ± 7 s^-1, concentration(CTP) 0 to 0.01 M, Km(CTP) 0.0026 ± 0.0002 M, concentration(D-Fructose 6-phosphate) 0.001 M
Musa acuminata: 6-phosphofructokinase (EC 2.7.1.11).
  - CTP + D-Fructose 6-phosphate => CDP + D-Fructose 1,6-bisphosphate; rate law Michaelis-Menten; pH 8, 25 °C; Vmax 9.167e-05 mol s^-1 g^-1, Km(CTP) 9.9e-05 M, concentration(D-Fructose 6-phosphate) 0.004 M, Vmax/Km(CTP) 0.9167 l g^-1 s^-1
  - D-Fructose 6-phosphate + CTP => D-Fructose 1,6-bisphosphate + CDP; rate law Michaelis-Menten; pH 7.3, 25 °C; concentration(D-Fructose 6-phosphate) 0.004 M, Vmax/Km(CTP) 1.55 l g^-1 s^-1, Km(CTP) 3e-05 M, Vmax 4.667e-05 mol s^-1 g^-1